Regulon: FMN regulon
Species: Burkholderia xenovorans LB400
Database: RegPrecise 3
Biological process: Riboflavin biosynthesis
Effector: Flavin mononucleotide
Regulator family: RF00050
Regulog: FMN - Burkholderia
Regulator type: RNA regulatory element
Size: 1 genes in 1 operons
Method: comparative genomics reconstruction; positions are relative to the first gene's start codon

Regulated operons:
Operon ribB
  Element: TTTGCATGGGACCGG... at -270 (score 46.8)
  ribB (Bxe_A0635): 3,4-dihydroxy-2-butanone 4-phosphate synthase
